Regulator: CDKN2A (cyclin dependent kinase inhibitor 2A)
Species: Homo sapiens
Database: CollecTRI2
Regulator class: candidate transcription cofactor
Content: signed links from curated resources and from text mining of abstracts (ExTRI2); counts in brackets are statements of an increase or a decrease

Activated targets (104):
- ACSM3 (acyl-CoA synthetase medium chain family member 3): ExTRI2; PMID 24217920
- AIFM1 (apoptosis inducing factor mitochondria associated 1): ExTRI2; PMID 31312394
- ARMCX6 (armadillo repeat containing X-linked 6): ExTRI2; PMID 22993554
- ASPRV1 (aspartic peptidase retroviral like 1): ExTRI2 (2 up, 0 down); PMID 32393417, 30811968
- ATM (ATM serine/threonine kinase): ExTRI2; PMID 16705183
- B2M (beta-2-microglobulin): ExTRI2; PMID 36576491
- BBC3 (BCL2 binding component 3): ExTRI2 (4 up, 1 down); PMID 19737931, 25176652, 16867217, 20419447
- BCL7A (BAF chromatin remodeling complex subunit BCL7A): ExTRI2; PMID 19626699
- BECN1 (beclin 1): ExTRI2 (2 up, 0 down); PMID 37169793
- BMI1 (BMI1 proto-oncogene, polycomb ring finger): ExTRI2 (2 up, 0 down); PMID 25262972, 20170541
- CASP8 (caspase 8): ExTRI2; PMID 25196075
- CASP9 (caspase 9): ExTRI2; PMID 25622680
- CAV1 (caveolin 1): ExTRI2; PMID 33868995
- CCNB1 (cyclin B1): ExTRI2; PMID 34335925
- CCND3 (cyclin D3): ExTRI2; PMID 11278393, 11441822, 16818732
- CDC25A (cell division cycle 25A): ExTRI2; PMID 11154267
- CDC37 (cell division cycle 37, HSP90 cochaperone): ExTRI2; PMID 18474008
- CDKN1A (cyclin dependent kinase inhibitor 1A): ExTRI2 (31 up, 9 down); PMID 23894605, 17158160, 10207115, 17376312, 20508865, 9841865, 28218424, 26119940 and 28 more
- CDKN2C (cyclin dependent kinase inhibitor 2C): ExTRI2 (2 up, 1 down); PMID 18394558, 15358560, 35771229, 20021940
- CDKN2D (cyclin dependent kinase inhibitor 2D): ExTRI2 (3 up, 0 down); PMID 15358560, 15107822, 11753657
- CHEK2 (checkpoint kinase 2): ExTRI2 (2 up, 0 down); PMID 16705183
- CLDN15 (claudin 15): ExTRI2; PMID 28377727
- CTNNB1 (catenin beta 1): ExTRI2; PMID 29207089, 23749896, 21993766, 25503133, 26124325, 23406730
- CX3CR1 (C-X3-C motif chemokine receptor 1): ExTRI2 (2 up, 0 down); PMID 29234059
- CXCL8 (C-X-C motif chemokine ligand 8): ExTRI2 (2 up, 0 down); PMID 33550279, 30219053
- CYBA (cytochrome b-245 alpha chain): ExTRI2; PMID 28232723
- DAPK1 (death associated protein kinase 1): ExTRI2; PMID 15608685
- E2F2 (E2F transcription factor 2): ExTRI2 (3 up, 0 down); PMID 30219053
- EGR1 (early growth response 1): ExTRI2; PMID 21366897, 12507899
- ETS2 (ETS proto-oncogene 2, transcription factor): ExTRI2; PMID 33156570
- F2 (coagulation factor II, thrombin): ExTRI2; PMID 21233453
- FAS (Fas cell surface death receptor): ExTRI2; PMID 15207713
- FBXW7 (F-box and WD repeat domain containing 7): ExTRI2; PMID 22986743, 36117189
- FEM1A (fem-1 homolog A): ExTRI2; PMID 16254458
- FLT1 (fms related receptor tyrosine kinase 1): ExTRI2 (2 up, 0 down); PMID 28521433
- FMN2 (formin 2): ExTRI2 (2 up, 0 down); PMID 23839046, 23375502
- GATA4 (GATA binding protein 4): ExTRI2; PMID 30744497
- GLB1 (galactosidase beta 1): ExTRI2; PMID 15340528
- GSTP1 (glutathione S-transferase pi 1): ExTRI2; PMID 14673791
- GZMA (granzyme A): ExTRI2; PMID 36835246
- HSD17B10 (hydroxysteroid 17-beta dehydrogenase 10): ExTRI2; PMID 36822486
- ID1 (inhibitor of DNA binding 1): ExTRI2; PMID 12640673
- IFNB1 (interferon beta 1): ExTRI2 (2 up, 0 down); PMID 35324997
- IFNG (interferon gamma): ExTRI2; PMID 32509466
- IL10 (interleukin 10): ExTRI2 (2 up, 0 down); PMID 23772040
- IL1A (interleukin 1 alpha): ExTRI2 (2 up, 0 down); PMID 32047552, 30219053
- IL1B (interleukin 1 beta): ExTRI2 (2 up, 0 down); PMID 33870156, 35579255
- IL6 (interleukin 6): ExTRI2 (5 up, 8 down); PMID 26338965, 33550279, 22836752, 37047661, 23066149, 35579255, 32479501, 20861074 and 1 more
- IL6ST (interleukin 6 cytokine family signal transducer): ExTRI2; PMID 29388151, 22836752
- IL9 (interleukin 9): ExTRI2; PMID 19626699
- INS (insulin): ExTRI2; PMID 26950362
- IRF1 (interferon regulatory factor 1): ExTRI2; PMID 36576491
- IRF7 (interferon regulatory factor 7): ExTRI2; PMID 36576491
- IRF9 (interferon regulatory factor 9): ExTRI2; PMID 36576491
- ISG15 (ISG15 ubiquitin like modifier): ExTRI2; PMID 36576491
- IVL (involucrin): ExTRI2; PMID 10632365
- JAK2 (Janus kinase 2): ExTRI2; PMID 22836752, 29917141
- KAT5 (lysine acetyltransferase 5): ExTRI2; PMID 16705183
- KEAP1 (kelch like ECH associated protein 1): ExTRI2; PMID 31312394
- LGALS1 (galectin 1): ExTRI2; PMID 17535296, 20695889
- MAPKAPK2 (MAPK activated protein kinase 2): ExTRI2; PMID 31417185
- MEF2C (myocyte enhancer factor 2C): ExTRI2; PMID 36601176
- MIR141 (microRNA 141): ExTRI2 (4 up, 0 down); PMID 24163379
- MIR146B (microRNA 146b): ExTRI2 (3 up, 0 down); PMID 24163379
- MIR34A (microRNA 34a): ExTRI2; PMID 25862914
- MIR410 (microRNA 410): ExTRI2; PMID 21170085
- MMP1 (matrix metallopeptidase 1): ExTRI2 (2 up, 1 down); PMID 25523612, 25503184, 22984612
- MMP13 (matrix metallopeptidase 13): ExTRI2 (3 up, 1 down); PMID 34786046, 24572376, 30219053, 35579255
- MMP7 (matrix metallopeptidase 7): ExTRI2; PMID 27356744
- MMP9 (matrix metallopeptidase 9): ExTRI2 (2 up, 1 down); PMID 37857018, 28521433, 22751126, 26124325
- MTAP (methylthioadenosine phosphorylase): ExTRI2 (2 up, 0 down); PMID 35565429, 37894345
- MYCN (MYCN proto-oncogene, bHLH transcription factor): ExTRI2; PMID 12438307
- MYOCD (myocardin): ExTRI2 (2 up, 0 down); PMID 17495540, 17292825
- NECTIN4 (nectin cell adhesion molecule 4): ExTRI2; PMID 36268557
- PDCD1 (programmed cell death 1): ExTRI2; PMID 30854100
- PDGFB (platelet derived growth factor subunit B): ExTRI2; PMID 36203755
- PECAM1 (platelet and endothelial cell adhesion molecule 1): ExTRI2; PMID 35491665, 26528722
- PGAM5 (PGAM family member 5, mitochondrial serine/threonine protein phosphatase): ExTRI2; PMID 31312394
- PLK1 (polo like kinase 1): ExTRI2; PMID 34335925
- PMAIP1 (phorbol-12-myristate-13-acetate-induced protein 1): ExTRI2; PMID 25176652
- PPM1D (protein phosphatase, Mg2+/Mn2+ dependent 1D): ExTRI2; PMID 21695702
- PRDM2 (PR/SET domain 2): ExTRI2; PMID 26683928
- PTEN (phosphatase and tensin homolog): ExTRI2; PMID 17909040
- RAD51C (RAD51 paralog C): ExTRI2; PMID 29731842
- RBL2 (RB transcriptional corepressor like 2): ExTRI2 (2 up, 0 down); PMID 19887614, 9468463, 23890198
- RNF168 (ring finger protein 168): ExTRI2; PMID 27425591
- RPIA (ribose 5-phosphate isomerase A): ExTRI2; PMID 31433975
- S100A7 (S100 calcium binding protein A7): ExTRI2; PMID 25621169
- S100A7A (S100 calcium binding protein A7A): ExTRI2; PMID 25621169
- SMAD1 (SMAD family member 1): ExTRI2; PMID 18803328
- SNAI1 (snail family transcriptional repressor 1): ExTRI2; PMID 37857018
- SNAI2 (snail family transcriptional repressor 2): ExTRI2; PMID 24910389
- TAP1 (transporter 1, ATP binding cassette subfamily B member): ExTRI2; PMID 36576491
- TFPI2 (tissue factor pathway inhibitor 2): ExTRI2 (2 up, 0 down); PMID 24398474
- TIMP3 (TIMP metallopeptidase inhibitor 3): ExTRI2 (3 up, 0 down); PMID 22378045
- TNF (tumor necrosis factor): ExTRI2 (3 up, 0 down); PMID 33870156, 34712655, 35579255
- TOX (thymocyte selection associated high mobility group box): ExTRI2; PMID 37626855
- TP53 (tumor protein p53): ExTRI2 (65 up, 21 down); PMID 12935400, 29739873, 35004325, 12162819, 15210108, 17158160, 17079452, 12761983 and 92 more
- TSPO (translocator protein): ExTRI2; PMID 38162485
- TUBB3 (tubulin beta 3 class III): ExTRI2; PMID 25380690
- TWIST1 (twist family bHLH transcription factor 1): ExTRI2 (2 up, 0 down); PMID 37857018, 36203755
- TYMS (thymidylate synthetase): ExTRI2; PMID 17923872, 10919023, 18418463, 37106126
- VIM (vimentin): ExTRI2 (2 up, 1 down); PMID 37857018, 25503133
- ZEB1 (zinc finger E-box binding homeobox 1): ExTRI2 (2 up, 0 down); PMID 37857018, 17655524

Repressed targets (166):
- ABCB1 (ATP binding cassette subfamily B member 1): ExTRI2 (0 up, 3 down); PMID 10960771, 31312250
- ABL1: ExTRI2; PMID 10618713
- ACTA2: ExTRI2; PMID 35093641, 34253690
- AHR: ExTRI2; PMID 35619220
- AKT1: ExTRI2 (0 up, 4 down); PMID 23308058, 32824422, 34786046
- ALDH1A1 (aldehyde dehydrogenase 1 family member A1): ExTRI2 (1 up, 1 down); PMID 30150594, 34709167, 30233780
- ANGPT1: ExTRI2; PMID 26171937
- AR (androgen receptor): ExTRI2 (1 up, 2 down); PMID 26330556, 32330514
- AREG: ExTRI2; PMID 25862847
- ARRB2 (arrestin beta 2): ExTRI2; PMID 23449888
- AURKA: ExTRI2 (1 up, 3 down); PMID 22167411, 30136875, 34335925, 18372918
- BAX: ExTRI2 (4 up, 3 down); PMID 28218424, 16867217, 32114459, 16764954, 23792647, 14652011
- BCL2: ExTRI2 (3 up, 8 down); PMID 19737931, 10734319, 25380690, 32114459, 18402768, 14712225, 12777976
- BCL2L1: ExTRI2 (1 up, 4 down); PMID 15888328, 37169793, 19626699, 31812332, 15738394
- BCL2L11: ExTRI2; PMID 18402768
- BIK: ExTRI2 (2 up, 2 down); PMID 19798104
- BIRC5: ExTRI2; PMID 23449974
- BRCA1: ExTRI2; PMID 18703154, 10660629
- CA9: ExTRI2; PMID 21300470
- CASP3: ExTRI2 (2 up, 2 down); PMID 37857018, 25622680, 29748384, 23792647
- CBX7: ExTRI2; PMID 21060834
- CCL19: ExTRI2; PMID 34804009
- CCL2: ExTRI2 (1 up, 2 down); PMID 37257519, 16802342, 33870156
- CCNA2: ExTRI2 (2 up, 8 down); PMID 19671680, 21263217, 16575904, 10996726, 7479977, 9311992, 11593401, 32454116 and 1 more
- CCND1: ExTRI2 (7 up, 16 down); PMID 21799732, 15205322, 12212108, 21843312, 20092939, 24473065, 22860097, 23974099 and 14 more
- CCNE1 (cyclin E1): ExTRI2; PMID 32454116
- CCR5: ExTRI2; PMID 34804009
- CCR6 (C-C motif chemokine receptor 6): ExTRI2; PMID 34804009
- CCR7: ExTRI2; PMID 34804009
- CD274: ExTRI2 (4 up, 4 down); PMID 38032149, 37857018, 37143122, 34944993, 29311707, 31235699, 30249348, 32025868 and 4 more
- CDC25C: ExTRI2; PMID 16582626
- CDC6: ExTRI2; PMID 16908528
- CDCA8: ExTRI2; PMID 30136875
- CDH1: ExTRI2 (0 up, 4 down); PMID 24910389, 27356744, 37857018, 25503133
- CDK1: ExTRI2 (1 up, 4 down); PMID 21170085, 9311992, 20703084
- CDK2: ExTRI2 (1 up, 9 down); PMID 16575904, 16014626, 29229598, 10207115, 12429936, 10022885, 20703084, 11593424 and 2 more
- CDK4: ExTRI2 (2 up, 44 down); PMID 37138505, 22932448, 10235368, 12812137, 9667525, 35093641, 28672917, 12212108 and 63 more
- CDK6: ExTRI2 (0 up, 19 down); PMID 28672917, 9422538, 9751050, 12437373, 19260062, 29150788, 15254233, 12556487 and 12 more
- CDKN1B: ExTRI2 (0 up, 2 down); PMID 12112322, 11154267, 19235838
- CDKN2B: ExTRI2 (2 up, 5 down); PMID 17713536, 8547074, 20021940, 26708220, 21526190, 14654786, 16343074, 8833883 and 3 more
- CDKN2B-AS1: ExTRI2 (3 up, 3 down); PMID 29545723, 32106863, 28419547
- CDT1: ExTRI2; PMID 16908528
- CEBPB: ExTRI2 (1 up, 3 down); PMID 19276382
- CLEC2B: ExTRI2; PMID 24742402
- COL1A1: ExTRI2; PMID 34786046
- COL2A1: ExTRI2 (0 up, 2 down); PMID 30219053, 34786046
- CXCL12: ExTRI2 (0 up, 3 down); PMID 34786046, 22751126
- CXCL13 (C-X-C motif chemokine ligand 13): ExTRI2; PMID 34804009
- CXCL3: ExTRI2; PMID 11719444
- CXCR4: ExTRI2; PMID 34786046
- CYP1A1 (cytochrome P450 family 1 subfamily A member 1): ExTRI2; PMID 17070097
- DCTN6: ExTRI2 (1 up, 2 down); PMID 12112322, 33321417, 11154267
- DEK: ExTRI2; PMID 29289845
- DHFR: ExTRI2 (1 up, 4 down); PMID 31964986, 11380466, 15205349, 11416152
- DNMT1: ExTRI2 (3 up, 1 down); PMID 17575144, 26235879, 23249948
- E2F1: ExTRI2 (8 up, 9 down); PMID 26330556, 21799732, 36799449, 12792810, 20459531, 20021455, 10958795, 22761458 and 10 more
- E2F4: ExTRI2; PMID 12050711
- E4F1: ExTRI2; PMID 12446718
- EGFR: ExTRI2 (1 up, 4 down); PMID 25523612, 24060179, 23086695, 17236202, 26740486, 26124325, 27442811
- EPS8: ExTRI2 (0 up, 2 down); PMID 29107665
- ERCC3: ExTRI2; PMID 27384421
- ESR1: ExTRI2; PMID 10914724
- EZH2: ExTRI2 (0 up, 2 down); PMID 18393368, 25264199, 26096306, 23826727
- FANCD2: TFactS; PMID 18438432
- FBXL16: ExTRI2 (0 up, 2 down); PMID 20043084
- FGFR3: ExTRI2; PMID 33626078
- FHIT: ExTRI2; PMID 18593338
- FOS (Fos proto-oncogene, AP-1 transcription factor subunit): ExTRI2; PMID 11908877
- FOXM1: ExTRI2 (1 up, 7 down); PMID 15082532, 15661532, 34335925
- FOXO1: ExTRI2; PMID 36799449
- FOXO3: ExTRI2 (0 up, 2 down); PMID 23828551
- GFAP (glial fibrillary acidic protein): ExTRI2; PMID 12237846, 31371816
- GNE: ExTRI2; PMID 22943525
- GPRC5A: ExTRI2; PMID 33753999
- HIF1A (hypoxia inducible factor 1 subunit alpha): ExTRI2 (3 up, 4 down); PMID 29695399, 23308058, 20922054, 11382768, 34786046
- HMGA2: ExTRI2 (0 up, 3 down); PMID 21456046
- HNRNPD: ExTRI2 (0 up, 3 down); PMID 21799732, 23894605
- HOXA9 (homeobox A9): ExTRI2; PMID 16766534
- HSP90AA1: ExTRI2 (0 up, 3 down); PMID 25205430, 18474008
- IFI27 (interferon alpha inducible protein 27): ExTRI2; PMID 24742402
- IFI44: ExTRI2; PMID 24742402
- IFI44L: ExTRI2; PMID 24742402
- IFIT1: ExTRI2; PMID 24742402
- IFIT2: ExTRI2; PMID 24742402
- IFNK: ExTRI2; PMID 24742402
- IGFBP2: ExTRI2 (0 up, 3 down); PMID 19805356
- IRAK1: ExTRI2; PMID 23066149
- ITGAV: ExTRI2 (0 up, 2 down); PMID 11572856, 32917827
- KIF20A: ExTRI2; PMID 25264741
- KL: ExTRI2; PMID 21948763
- KLK3: ExTRI2 (0 up, 2 down); PMID 23449888
- KRAS: ExTRI2 (0 up, 3 down); PMID 22049925, 36117189, 24386508
- KRT20: ExTRI2; PMID 27090891
- L1CAM: ExTRI2; PMID 29615539
- LEP: ExTRI2 (0 up, 2 down); PMID 28630279
- LGALS3: ExTRI2 (1 up, 1 down); PMID 37961365, 20695889
- LILRB2: ExTRI2; PMID 25360865
- LTA: ExTRI2; PMID 34804009
- MAGEC2: ExTRI2; PMID 33279609
- MAPK1: ExTRI2 (1 up, 1 down); PMID 15273738, 19799798
- MCL1: ExTRI2; PMID 19737931
- MCM4: ExTRI2; PMID 32454116
- MDM2: ExTRI2 (8 up, 13 down); PMID 16671360, 12297306, 15213599, 18583933, 15734743, 22233735, 11526482, 12032854 and 21 more
- MET: ExTRI2 (1 up, 2 down); PMID 24371224, 24521684, 27442811
- MGAT5: ExTRI2; PMID 10972975
- MIB1: ExTRI2; PMID 29204540
- MITF: ExTRI2; PMID 16001072
- MKI67: ExTRI2; PMID 12810676
- MMP14: ExTRI2 (2 up, 1 down); PMID 32950968, 24890748
- MMP2: ExTRI2 (2 up, 12 down); PMID 16575904, 9366522, 22751126, 24890748, 29179500
- MMP3 (matrix metallopeptidase 3): ExTRI2 (2 up, 2 down); PMID 25523612, 16802342, 30219053
- MS4A1: ExTRI2 (0 up, 2 down); PMID 9931429
- MTOR: ExTRI2 (1 up, 2 down); PMID 30186959, 29695399, 34786046
- MYC: ExTRI2 (2 up, 4 down); PMID 10914736, 16410719, 9244353, 17130832, 15800668, 16904610
- NANOG: ExTRI2; PMID 21717460
- NES: ExTRI2; PMID 20814749
- NKX3-1: ExTRI2; PMID 23449888
- NOLC1: ExTRI2; PMID 22761458
- NOX4: ExTRI2 (2 up, 1 down); PMID 28232723
- NPEPPS: ExTRI2; PMID 32330514
- NPM1: ExTRI2; PMID 16671360, 18948745, 26119940
- NPPA (natriuretic peptide A): ExTRI2 (0 up, 3 down); PMID 10952156, 11448137, 9843802
- NQO1: ExTRI2; PMID 32990677
- NR3C1: ExTRI2 (1 up, 3 down); PMID 12624188, 21189951
- PCNA: ExTRI2 (1 up, 2 down); PMID 32432727, 15044451, 31692039
- PCOLCE: ExTRI2; PMID 30125329
- PCSK6: ExTRI2; PMID 35456517
- PDCD1LG2: ExTRI2; PMID 31235699
- PDGFRB (platelet derived growth factor receptor beta): ExTRI2 (0 up, 3 down); PMID 22907756, 25523612, 16037818
- PIAS1: ExTRI2 (0 up, 2 down); PMID 33769609, 29848755
- PKM: ExTRI2; PMID 32950968
- PLAUR: ExTRI2; PMID 11791179
- PLK2: ExTRI2; PMID 27908889
- POU3F2: ExTRI2 (0 up, 3 down); PMID 29990501
- POU5F1: ExTRI2 (1 up, 1 down); PMID 34709167, 21717460
- PTGS2: ExTRI2 (0 up, 2 down); PMID 22751126, 15642177
- PTPRC: ExTRI2; PMID 23035722
- PTS: ExTRI2 (1 up, 1 down); PMID 10919023
- RB1: ExTRI2 (7 up, 14 down); PMID 11792751, 12416540, 25663864, 11733969, 12212108, 19887614, 12792810, 15221935 and 20 more
- RBL1: ExTRI2 (1 up, 2 down); PMID 19887614, 22761458, 9468463, 32454116
- SKP2: ExTRI2; PMID 12904306
- SLC2A1: ExTRI2; PMID 26328941
- SLC4A2: ExTRI2 (0 up, 2 down); PMID 27595783
- SLC7A5: ExTRI2; PMID 21530999
- SLTM: ExTRI2 (0 up, 2 down); PMID 19422607
- SMAD6: ExTRI2; PMID 33174391
- SOX2: ExTRI2 (0 up, 3 down); PMID 30150594, 21717460, 33182283, 34709167
- SOX9: ExTRI2; PMID 34786046
- SP110: ExTRI2; PMID 24742402
- SP7: ExTRI2; PMID 34786046
- STAT3: ExTRI2 (1 up, 2 down); PMID 37857018, 32474927, 27402815
- STAT5A: ExTRI2 (0 up, 2 down); PMID 15888328
- TCF21: ExTRI2; PMID 29748384
- TERT: ExTRI2 (0 up, 2 down); PMID 15067344, 30451293
- TGFB1: ExTRI2 (1 up, 2 down); PMID 22820504, 25728247, 30219053
- TMPRSS2: ExTRI2; PMID 32330514
- TOP1: ExTRI2; PMID 19531575, 32423158
- TOP2A: ExTRI2; PMID 15899796
- TP53I3: ExTRI2; PMID 16867217
- TP63: ExTRI2 (0 up, 3 down); PMID 15367673, 32194051
- TRIP12: ExTRI2 (0 up, 2 down); PMID 32073931, 27425591
- UCP1: ExTRI2 (0 up, 2 down); PMID 29237539, 36980212
- VEGFA: ExTRI2 (8 up, 14 down); PMID 20307196, 10446996, 18548129, 14991568, 23308058, 25076849, 34786046, 11589304 and 10 more
- VRK1: ExTRI2; PMID 16547155
- XPO1: ExTRI2; PMID 18474008
- YAP1: ExTRI2 (1 up, 3 down); PMID 30353028, 36849079, 35571990

Targets with no sign in the literature, given a positive sign by the database's default rules (61):
- ACE (angiotensin I converting enzyme): ExTRI2; PMID 23480217
- ATXN10 (ataxin 10): ExTRI2; PMID 21740549
- CD44 (CD44 molecule (IN blood group)): ExTRI2; PMID 27442811
- CDH5 (cadherin 5): ExTRI2; PMID 26528722
- CDK7 (cyclin dependent kinase 7): ExTRI2; PMID 11003668
- CDKN3 (cyclin dependent kinase inhibitor 3): ExTRI2; PMID 10740816
- CHFR (checkpoint with forkhead and ring finger domains): ExTRI2; PMID 35116815
- CISH (cytokine inducible SH2 containing protein): ExTRI2; PMID 29925856
- CR2 (complement C3d receptor 2): ExTRI2; PMID 25040496
- EPCAM (epithelial cell adhesion molecule): ExTRI2; PMID 36409970
- ERBB2 (erb-b2 receptor tyrosine kinase 2): ExTRI2; PMID 27468887
- ERCC4 (ERCC excision repair 4, endonuclease catalytic subunit): ExTRI2; PMID 36409970
- ERRFI1 (ERBB receptor feedback inhibitor 1): ExTRI2; PMID 17450523
- FGFRL1 (fibroblast growth factor receptor like 1): ExTRI2; PMID 11031111
- FLRT3 (fibronectin leucine rich transmembrane protein 3): ExTRI2; PMID 17450523
- FPGS (folylpolyglutamate synthase): ExTRI2; PMID 18418463
- GDF15 (growth differentiation factor 15): ExTRI2; PMID 33948810
- HMBS (hydroxymethylbilane synthase): ExTRI2; PMID 36409970
- HRAS (HRas proto-oncogene, GTPase): ExTRI2; PMID 36117189
- IFI16 (interferon gamma inducible protein 16): ExTRI2; PMID 23956879
- IL12B (interleukin 12B): ExTRI2; PMID 26851223
- IL34 (interleukin 34): ExTRI2; PMID 32581053
- KCNIP3 (potassium voltage-gated channel interacting protein 3): ExTRI2; PMID 37219418
- KDR (kinase insert domain receptor): ExTRI2; PMID 26528722
- KIT (KIT proto-oncogene, receptor tyrosine kinase): ExTRI2; PMID 23749896, 21993766
- LAYN (layilin): ExTRI2; PMID 21740549
- LRP1B (LDL receptor related protein 1B): ExTRI2; PMID 35693093
- MC1R (melanocortin 1 receptor): ExTRI2; PMID 22804906
- MCAM (melanoma cell adhesion molecule): ExTRI2; PMID 26528722
- MIR31HG (MIR31 host gene): ExTRI2; PMID 25908244, 35570408
- MIR99A (microRNA 99a): ExTRI2; PMID 30156609
- MLH1 (mutL homolog 1): ExTRI2; PMID 18983468
- MUC16 (mucin 16, cell surface associated): ExTRI2; PMID 35693093
- MYBL2 (MYB proto-oncogene like 2): ExTRI2; PMID 12032301
- MYO5B (myosin VB): ExTRI2; PMID 35570408
- NF1 (neurofibromin 1): ExTRI2; PMID 35693093
- NMNAT3 (nicotinamide nucleotide adenylyltransferase 3): ExTRI2; PMID 27428041
- NNT (nicotinamide nucleotide transhydrogenase): ExTRI2; PMID 27428041
- NRAS (NRAS proto-oncogene, GTPase): ExTRI2; PMID 36117189, 12783933
- POLE4 (DNA polymerase epsilon 4, accessory subunit): ExTRI2; PMID 12507899
- PRKDC (protein kinase, DNA-activated, catalytic subunit): ExTRI2; PMID 28819445
- PRL (prolactin): ExTRI2; PMID 27114589
- RELA (RELA proto-oncogene, NF-kB subunit): ExTRI2; PMID 26592237
- RET (ret proto-oncogene): ExTRI2; PMID 36409970
- RHOA (ras homolog family member A): ExTRI2; PMID 12237846
- RUNX2 (RUNX family transcription factor 2): ExTRI2; PMID 17450523
- S100A1 (S100 calcium binding protein A1): ExTRI2; PMID 28068434
- SCX (scleraxis bHLH transcription factor): ExTRI2; PMID 36709227
- SMURF2 (SMAD specific E3 ubiquitin protein ligase 2): ExTRI2; PMID 17450523
- SPATS2L (spermatogenesis associated serine rich 2 like): ExTRI2; PMID 33959491
- SREBF1 (sterol regulatory element binding transcription factor 1): ExTRI2; PMID 33769609
- SSX2B (SSX family member 2B): ExTRI2; PMID 23686668
- STAB2 (stabilin 2): ExTRI2; PMID 26528722
- TH (tyrosine hydroxylase): ExTRI2; PMID 15826307
- TMEM9B (TMEM9 domain family member B): ExTRI2; PMID 21740549
- TNC (tenascin C): ExTRI2; PMID 36709227
- TNMD (tenomodulin): ExTRI2; PMID 36709227
- TTN (titin): ExTRI2; PMID 35693093
- TUBA1B (tubulin alpha 1b): ExTRI2; PMID 14673791
- TWSG1 (twisted gastrulation BMP signaling modulator 1): ExTRI2; PMID 8988029
- VWF (von Willebrand factor): ExTRI2; PMID 26528722
